Pathway figure: Evolution of pathway elucidation strategies from bulk to single-cell resolution
Paper: Exploring specialized metabolic pathways in medicinal plants with single-cell and spatial omics. Guo Li, et al. Acta Pharm Sin B. 2026 May;16(5). PMC13198275, F3

Caption: Evolution of pathway elucidation strategies from bulk to single-cell resolution. (A) Bulk omics-guided strategy for deciphering plant specialized metabolic pathways. The workflow integrates comparative multi-omics analysis to identify candidate genes, followed by retro-biosynthetic analysis based on prior knowledge to propose the biosynthetic route. Functional validation of genes is conducted through expression profiling or enzyme assays, and the complete biosynthetic pathway is reconstructed and verified in heterologous hosts. (B) scRNA-seq revealing the cellular heterogeneity of plant biosynthetic processes by profiling gene expression at the individual cell level. This technology enables the detection of rare cell populations and subtle expression differences that are marked by bulk analyses. (C) Integrated single-cell and spatial omics provide high-resolution insights into plant specialized metabolism, which enable precise biosynthetic pathway/gene discovery (top), spatial metabolic compartmentalization (middle), and detailed profiling of regulatory networks across cell types (bottom). As plant multi-omics enters the single-cell era, these technologies are set to redefine our understanding of metabolic networks and accelerate pathway discovery and bioengineering in medicinal plant species. Created with BioRender.com
